Vps13c (MGI:MGI:2444207)
Organism: Mus musculus
Type: Gene Ontology causal activity model

Annotated activities:
- Vps13c acts causally upstream of or within response to insulin [mutant phenotype: PMID 27329800]
- Vps13c has no recorded molecular function [no data found: GO_REF:0000015]
Other statements:
- Vps13c (located in dense core granule membrane) [direct assay: PMID 27329800]